Type: protein
Organism: Homo sapiens

Curated causal relations that act on it:
1. RNA helicases DDX5/DDX17 (complex: DDX5, DDX17) up-regulates the activity of [this protein] by binding.
  Evidence (PMID 22266867; Homo sapiens, MDA-MB-231 cell; done): In this work, we report that ddx5 and ddx17 have a dual role in the control of the pro-migratory [this protein] transcription factor. First, ddx5 and ddx17 act as transcriptional coactivators of [this protein] and are required for activating [this protein] target genes involved in tumor cell migration.
2. ATM (Serine-protein kinase ATM) up-regulates [this protein] by phosphorylation at Ser1197 (HIQTPMLsQEQAQPP), Ser1247 (AMQSNSPsQEQQQQQ), Ser1367 (LVQGSPSsQEQQVTL).
  Evidence (PMID 15173573; Homo sapiens): Tonebp/orebp contains atm consensus phosphorylation sites at ser-1197, ser-1247, and ser-1367. In conclusion, signaling via atm is necessary for full activation of tonebp/orebp
3. CDK1 (Cyclin-dependent kinase 1) up-regulates [this protein] by phosphorylation at Thr135 (TVQQHPStPKRHTVL).
  Evidence (PMID 21209322; Homo sapiens, HEK-293 cell): High nacl-induced activation of cdk5 increases phosphorylation of the osmoprotective transcription factor tonebp/orebp at threonine 135, which contributes to its rapid nuclear localization. we performed in vitro kinase assays using the tonebp/orebp peptide containing t135 as substrate (figure 3b, right panel) and various recombinant kinases. The peptide is strongly phosphorylated by cdk5, less by cdk1.
4. CDK5 (Cyclin-dependent kinase 5) up-regulates [this protein] by phosphorylation at Thr135 (TVQQHPStPKRHTVL).
  Evidence (PMID 21209322; Homo sapiens, HEK-293 cell): High nacl-induced activation of cdk5 increases phosphorylation of the osmoprotective transcription factor tonebp/orebp at threonine 135, which contributes to its rapid nuclear localization. n hek293 cells, mass spectrometry shows phosphorylation of tonebp/orebp-s120, -s134, -t135, and -s155.
5. CSNK1A1L (Casein kinase I isoform alpha-like) up-regulates the activity of [this protein] by phosphorylation at Ser158 (LLDNSRMsCQDEGCG).
  Evidence (PMID 18411282; Homo sapiens, HeLa cell; done): However, the siRNA knockdown of CK1α1L significantly reduced the nuclear export of OREBP/TonEBP under hypotonic conditions (Fig. 5F). Taken together, these data suggest that CK1α1L is the kinase that phosphorylates Ser-158 in the regulation of OREBP/TonEBP export.
6. PTPN6 (Tyrosine-protein phosphatase non-receptor type 6) down-regulates the activity of [this protein] by dephosphorylation at Tyr143 (PKRHTVLyISPPPED).
  Evidence (PMID 20351292; Homo sapiens, HEK-293 cell): We confirmed that SHP-1 is inhibitory by overexpressing it, which reduces TonEBP/OREBP transcriptional activity at 500 mosmol/kg. SHP-1 dephosphorylates TonEBP/OREBP at a known regulatory site, Y143, both in vivo and in vitro. It inhibits TonEBP/OREBP by both reducing TonEBP/OREBP nuclear localization, which is Y143 dependent, and by lowering high NaCl-induced TonEBP/OREBP transactivating activity

Regulated entity: NFAT5
Identifier: O94916
Protein name: Nuclear factor of activated T-cells 5